adenosine 5'-O-(3-thiotriphosphate)
Mus musculus, Comparative Toxicogenomics Database, MeSH C022571

Adenosine 5'-O-(3-thiotriphosphate) results in increased expression of protein:
- Cd80, Cd86, Il12b, Il1b (PMID 15944274)

Adenosine 5'-O-(3-thiotriphosphate) results in decreased expression of protein:
- Il10 (PMID 15944274)

Interactions in context:
- P2RX7 protein affects the susceptibility to adenosine 5'-O-(3-thiotriphosphate) (PMID 12873706)
